Possible Homo sapiens genes, matched automatically to the figure's text: CAT, CRAT, GLYAT, CEACAM5, CEACAM3, PSG2, SERPINF2, MOS, MOCOS

Caption: Comparative analysis of the co-expression networks of SL signaling pathway target proteins SMXL6/7–1/7–2 in G. hirsutum and G. arboreum. Proteins encoded by homologous gene pairs in the two species are connected by red dashed lines. Yellow indicates key proteins. The key proteins in G. hirsutum are Gh_A10G2131 (GhSMXL6), Gh_A05G0731 (GhSMXL7-1), and Gh_A05G2628 (GhSMXL7-2), while the key proteins in G. arboreum are Cotton_A_15848 (GaSMXL6), Cotton_A_12945 (GaSMXL7-1), and Cotton_A_31484 (GaSMXL7-2), which are noted in red font. Green indicates target proteins, which interact with SMXL6/7–1/7–2. Solid pink lines connect up-regulated proteins, and solid blue lines connect down-regulated proteins
Paper: Diversification of plant SUPPRESSOR OF MAX2 1 (SMAX1)-like genes and genome-wide identification and characterization of cotton SMXL gene family. Bin Ma, et al. BMC Plant Biol. 2023;23(9):419. PMC10494346, F5
Pathway figure: Comparative analysis of the co-expression networks of SL signaling pathway target proteins SMXL6/7–1/7–2 in G
